MNXR149234: DIENELACHYDRO-RXN.c

Reaction: H(+) + cis-2-chloro-4-carboxymethylenebut-2-en-1,4-olide + H2O = 2-chloromaleylacetic acid
Mass and charge balanced.
EC numbers: 3.1.1.45 (carboxymethylenebutenolidase)

The same reaction in each source database:
- KEGG R05511: cis-2-Chloro-4-carboxymethylenebut-2-en-1,4-olide + H2O <=> 2-Chloromaleylacetate
- MetaCyc DIENELACHYDRO-RXN: 2-chloro-trans-dienelactone + H2O => 2-chloromaleylacetate + H+
- ModelSEED rxn19477 (DIENELACHYDRO-RXN.c): H2O + trans-2-Chlorodienelactone = H+ + 2-Chloromaleylacetate
